RHEA:26277: cobalt-precorrin-4 methyltransferase

Enzyme classification: EC 2.1.1.271, cobalt-precorrin-4 methyltransferase
Equation: Co-precorrin-4 + S-adenosyl-L-methionine = Co-precorrin-5A + S-adenosyl-L-homocysteine + H(+)
Left side:
- Co-precorrin-4 [cobalt-precorrin-4(7−)]: CHEBI:60061; formula C44H43CoN4O16, charge -7; SMILES CC1OC(=O)C[C@@]2(C)[C@H](CCC(=O)[O-])C3=CC4=[N+]5C(=Cc6c(CC(=O)[O-])c(CCC(=O)[O-])c7n6[Co-2]56N3C12C1=C(CC(=O)[O-])[C@@](C)(CCC(=O)[O-])C(=[N+]16)C7)[C@@H](CCC(=O)[O-])[C@]4(C)CC(=O)[O-]
- S-adenosyl-L-methionine [S-adenosyl-L-methionine zwitterion]: CHEBI:59789; formula C15H23N6O5S, charge 1; SMILES C[S+](CC[C@H]([NH3+])C(=O)[O-])C[C@H]1O[C@@H](n2cnc3c(N)ncnc32)[C@H](O)[C@@H]1O
Right side:
- Co-precorrin-5A [cobalt-precorrin-5A(7−)]: CHEBI:60062; formula C45H45CoN4O16, charge -7; SMILES CC1OC(=O)C[C@@]2(C)[C@H](CCC(=O)[O-])C3=CC4=[N+]5C(=C(CCC(=O)[O-])[C@]4(C)CC(=O)[O-])C[C@@]4(C)C(CC(=O)[O-])=C(CCC(=O)[O-])C6=CC7=[N+]8C(=C(CC(=O)[O-])[C@@]7(C)CCC(=O)[O-])C12N3[Co-2]58N64
- S-adenosyl-L-homocysteine [S-adenosyl-L-homocysteine zwitterion]: CHEBI:57856; formula C14H20N6O5S, charge 0; SMILES Nc1ncnc2c1ncn2[C@@H]1O[C@H](CSCC[C@H]([NH3+])C(=O)[O-])[C@@H](O)[C@H]1O
- H(+) [hydron]: CHEBI:15378; formula H, charge 1; SMILES [H+]
Reaction SMILES (left to right): CC1OC(=O)C[C@@]2(C)[C@H](CCC(=O)[O-])/C3=C/C4=[N+]5C(=CC6=C(CC(=O)[O-])C(CCC(=O)[O-])=C7CC8=[N+]9C(=C(CC(=O)[O-])[C@@]8(C)CCC(=O)[O-])C12N3[Co-2]95N67)[C@@H](CCC(=O)[O-])[C@]4(C)CC(=O)[O-].C[S+](CC[C@H]([NH3+])C(=O)[O-])C[C@H]1O[C@@H](N2C=NC3=C2N=CN=C3N)[C@H](O)[C@@H]1O>>CC1OC(=O)C[C@@]2(C)[C@H](CCC(=O)[O-])/C3=C/C4=[N+]5C(=C(CCC(=O)[O-])[C@]4(C)CC(=O)[O-])C[C@@]4(C)C(CC(=O)[O-])=C(CCC(=O)[O-])/C6=C/C7=[N+]8C(=C(CC(=O)[O-])[C@@]7(C)CCC(=O)[O-])C12N3[Co-2]58N64.NC1=NC=NC2=C1N=CN2[C@@H]1O[C@H](CSCC[C@H]([NH3+])C(=O)[O-])[C@@H](O)[C@H]1O.[H+]
Status: approved, chemically balanced.
Cross-references: MetaCyc RXN-8762; KEGG R05810

Enzymes curated in Swiss-Prot (4 proteins, 4 organisms):
- Priestia megaterium (Bacillus megaterium): cbiF, Cobalt-precorrin-4 C(11)-methyltransferase (O87696; experimental; PMID:23922391)
- Salmonella typhimurium (strain LT2 / SGSC1412 / ATCC 700720): cbiF, Cobalt-precorrin-4 C(11)-methyltransferase (P0A2G9; experimental; PMID:16866557)
- Methanocaldococcus jannaschii (strain ATCC 43067 / DSM 2661 / JAL-1 / JCM 10045 / NBRC 100440) (Methanococcus jannaschii): cbiF, Cobalt-precorrin-4 C(11)-methyltransferase (Q58973)
- Salmonella typhi: cbiF, Cobalt-precorrin-4 C(11)-methyltransferase (P0A2H0)

Literature: PMID:9665173, PMID:16866557
